TTM complex
Type: complex
Organism: Homo sapiens
Identifier: SIGNOR-C305
Members: MAJIN, TERB1, TERB2

Curated causal relations that act on it:
- LINC complex (complex: SUN1, SYNE3, SYNE4, KASH5, SYNE1, SUN3, SUN5, SYNE2, SPAG4, SUN2) up-regulates the activity of TTM complex (complex) by relocalization.
  Evidence (PMID 30718482): Together, we conclude that both the TTM complex and SUN1 (the LINC complex) contribute to the stable telomere–NE association.
- MAJIN (Membrane-anchored junction protein) is a component of TTM complex (complex).
  Evidence (PMID 30718482; Homo sapiens, HEK-293 cell): Meiotic specific proteins TERB1, TERB2, and MAJIN form a stable complex that plays a critical role in regulating the recruitment of telomeres to the NE
- TERB1 (Telomere repeats-binding bouquet formation protein 1) is a component of TTM complex (complex).
  Evidence (PMID 30718482; Homo sapiens, HEK-293 cell): Meiotic specific proteins TERB1, TERB2, and MAJIN form a stable complex that plays a critical role in regulating the recruitment of telomeres to the NE
- TERB2 (Telomere repeats-binding bouquet formation protein 2) is a component of TTM complex (complex).
  Evidence (PMID 30718482; Homo sapiens, HEK-293 cell): Meiotic specific proteins TERB1, TERB2, and MAJIN form a stable complex that plays a critical role in regulating the recruitment of telomeres to the NE